ZNF510: innate immunity interactions
Curated in InnateDB. Organism: Homo sapiens.

ZNF510 interacts with CEBPD (physical association; ZNF510 dna). chromatin immunoprecipitation array, keratinocyte, breast, PMID 21072181